Relations of Homo sapiens PNPLA4 in HumanCyc, through Pathway Commons
Pathway Commons derived these pairs by rule from the database's reactions. Any PMIDs belong to those reactions, and may not test the pair.

PNPLA4 catalyses a step that follows the step catalysed by DGAT1 [PMID 11481335, 11672446, 14521909, 15364929, 17603008]; DGAT2 [PMID 11481335, 11672446, 14521909, 15364929, 17603008]; MOGAT1; MOGAT3.
PNPLA4 catalyses a step that precedes the step catalysed by AGK; CEPT1 [PMID 10191259]; DGAT1 [PMID 11481335, 11672446, 14521909, 15364929, 17603008]; DGAT2 [PMID 11481335, 11672446, 14521909, 15364929, 17603008]; DGKA; DGKB; DGKD; DGKE; DGKG; DGKH; DGKI; DGKK; DGKQ; DGKZ; MOGAT1; MOGAT3; SELENOI [PMID 17132865].